ZFHX3: innate immunity interactions
Curated in InnateDB. Organism: Homo sapiens.

ZFHX3 interacts with ELAVL1 (physical association; ZFHX3 rna). anti bait coimmunoprecipitation, epithelial cell, cervical cancer cell line, PMID 19322201
ZFHX3 interacts with KRT40 (physical association). two hybrid, PMID 25416956